Olfr461 (MGI:MGI:3030295)
GO-CAM causal activity model. Organism: Mus musculus.

Annotated activities:
- Or9a7 acts causally upstream of or within sensory perception of smell [sequence alignment: PMID 14611657]
- Or9a7 acts causally upstream of or within G protein-coupled receptor signaling pathway [sequence alignment: PMID 14611657]
- Or9a7 has olfactory receptor activity [sequence alignment: PMID 14611657]
Other statements:
- Or9a7 (located in membrane) [sequence alignment: PMID 14611657]